L-proline biosynthesis in Roseiflexus sp. (strain RS-1)

Class: Amino-acid biosynthesis

Sub-pathway: L-glutamate 5-semialdehyde from L-glutamate
Step 2 of 2: Gamma-glutamyl phosphate reductase, gene proA (RoseRS_0763), UniProt A5URC6, EC 1.2.1.41
  L-glutamate 5-semialdehyde + phosphate + NADP(+) = L-glutamyl 5-phosphate + NADPH + H(+) [RHEA:19541]
  Location: Cytoplasm
  Function: Catalyzes the NADPH-dependent reduction of L-glutamate 5-phosphate into L-glutamate 5-semialdehyde and phosphate. The product spontaneously undergoes cyclization to form 1-pyrroline-5-carboxylate.
  Evidence for the pathway: by sequence model
